MNXR199013: reaction in the MetaNetX namespace

Reaction: CDP-choline + G13199 = CMP + G13200
Not balanced or not checked.
Compounds:
- CDP-choline (MNXM1103046; chebi:58779), C14H25N4O11P2, charge -1, SMILES C[N+](C)(C)CCOP(=O)([O-])OP(=O)([O-])OC[C@H]1O[C@@H](N2C=CC(N)=NC2=O)[C@H](O)[C@@H]1O
- G13199 (MNXM1566050; keggG:G13199)
- CMP (MNXM1103302; chebi:60377), C9H12N3O8P, charge -2, SMILES NC1=NC(=O)N([C@@H]2O[C@H](COP(=O)([O-])[O-])[C@@H](O)[C@H]2O)C=C1
- G13200 (MNXM1566051; keggG:G13200)
EC numbers: 2.7.8.-

The same reaction in each source database:
- KEGG R12821: CDP-choline + G13199 <=> CMP + G13200
